Target: PLAC4
Organism: Homo sapiens
Identifier: Q8WY50
Protein name: Placenta-specific protein 4

Regulation collected from pathway and interaction resources:
- AR (Androgen receptor) regulates transcription of PLAC4 [HTRIdb; PMID 20610535]